Organism: Homo sapiens

Regulation collected from pathway and interaction resources:
1. AR (Androgen receptor) regulates transcription of [this gene product] [HTRIdb; PMID 20610535]
2. CTNNB1 (Catenin beta-1) induces transcription of [this gene product] [TFactS; PMID 17273793]
3. FOXA1 (Hepatocyte nuclear factor 3-alpha) regulates transcription of [this gene product] [ENCODE-distal, PAZAR, ReMap, DoRothEA confidence B; PMID 21572391]
4. FOXP3 (Forkhead box protein P3) regulates transcription of [this gene product] [HTRIdb; PMID 20554955]
5. hsa-miR-34a targets the mRNA of [this gene product] [miRTarBase; PMID 24130780, 27533464]
6. hsa-miR-122a;hsa-miR-122 targets the mRNA of [this gene product] [miRTarBase; PMID 24130780]
7. hsa-miR-570 targets the mRNA of [this gene product] [miRTarBase; PMID 32072011]

Intercellular roles and location: intracellular, transmembrane, transmembrane predicted

Target: FUT8
Identifier: Q9BYC5
Protein name: Alpha-(1,6)-fucosyltransferase